Pathway figure: Chemoenzymatic synthesis of phenyldiazene derivatives using the biosynthetic pathway of a diazo group‐containing natural product
Paper: Production of Phenyldiazene Derivatives Using the Biosynthetic Pathway of an Aromatic Diazo Group‐Containing Natural Product from an Actinomycete. Seiji Kawai, et al. Chembiochem. 2024 Nov 12;26(1). PMC11727004, F1

Caption: Chemoenzymatic synthesis of phenyldiazene derivatives using the biosynthetic pathway of a diazo group‐containing natural product. Feeding active methylene compounds (4 a–4 e) into the culture of the 3‐DAA (2)‐producing strain caused an intracellular coupling reaction between the diazo and active methylene groups to produce phenyldiazene derivatives (5 a–5 e). The cis or trans configuration of the carbon/nitrogen double bond in 5 a–5 e was not confirmed; therefore the adjacent nitrogen‐nitrogen bond is indicated by a wavy line
